Regulated operon: dnaE
Organism: Bacillus subtilis 168
Source: DBTBS 4.1

Genes
Genes Synonyms Direction Genome position Function COG ID
dnaE
- 2991269..2994616 COG0587L

Operon evidence: Genome analysis; upstream gene is on the opposite strand
Reference:

Promoters

Binding factor Regulation Location Absolute position Binding seq.(cis-element) Experimental evidence
LexA Negative ND 2994673..2994696 AAAAAAGAACATTTGTTTCTTTTG Le Chatelier E, et al. (2003): DB RG, Western blot
Au N, et al. (2005): GS

Terminator

No Data
